Candidate Homo sapiens genes, from OCR of the figure and alias matching: CYP2E1, KLF4, IL1B, ARG1, MRC1

Caption: EtOH metabolism pathway regulates KLF4 expression and function. (A) ADH and CYP2E1 convert EtOH to acetaldehyde, which is metabolized by ALDH to form acetate and NADH. (B) ADH and CYP2E1 enzyme inhibitor, 4‐MP, inhibits the conversion of EtOH to acetaldehyde. Inhibition of acetaldehyde formation led to increased protein levels and activity of KLF4. Increased KLF4 leads to decreased M1 marker and increased M2 marker expression (C) Cyanamide, which is an ALDH inhibitor, causes increased accumulation of acetaldehyde. In the presence of cyanamide, KLF4 expression and activity are reduced, which in turn, leads to up‐regulation of M1 macrophage phenotype and lowers M2 gene expression.
Paper: Krüppel‐like factor 4 is a transcriptional regulator of M1/M2 macrophage polarization in alcoholic liver disease. Banishree Saha, et al. J Leukoc Biol. 2015 May;97(5):963-973. PMC6608000, F8
Pathway figure: EtOH metabolism pathway regulates KLF4 expression and function
